4-[N-gamma-L-glutamyl-gamma-L-glutamyl-)-p-(beta-aminoethyl)phenoxy-methyl]-2-(aminomethyl)furan (cpd24821) in ModelSEED biochemistry

formula C24H32N4O8, charge 0, mass 504.0; SMILES [NH3+]Cc1cc(COc2ccc(CCNC(=O)CC[C@H](NC(=O)CC[C@H]([NH3+])C(=O)[O-])C(=O)[O-])cc2)co1; InChIKey CSWHGZBGPFXBAH-PMACEKPBSA-N

MetaCyc CPD-7647

Formed in:
- L-Glutamate + 4-[N-gamma-L-glutamyl-)-p-(beta-aminoethyl)phenoxy-methyl]-2-(aminomethyl)furan <=> H2O + 4-[N-gamma-L-glutamyl-gamma-L-glutamyl-)-p-(beta-aminoethyl)phenoxy-methyl]-2-(aminomethyl)furan (rxn24633)
Consumed in:
- HTCA + 4-[N-gamma-L-glutamyl-gamma-L-glutamyl-)-p-(beta-aminoethyl)phenoxy-methyl]-2-(aminomethyl)furan <=> H2O + Methanofurans (rxn24634)